Candidate Drosophila melanogaster genes, from OCR of the figure and alias matching: Pvf2, NPF, drk, ras, S6k, InR

Caption: A schematic model for differential regulation of two hunger-driven appetitive motivations. The OA-mediated circuit, regulated by the Pvf2/Pvr signaling pathway, selectively controls appetite for readily accessible liquid sugar media. This circuit functions independently of the previously identified the dILPs/insulin receptor-regulated NPF circuit that selectively promotes appetite for solid sugar media.
Paper: Octopamine-mediated circuit mechanism underlying controlled appetite for palatable food in Drosophila. Ting Zhang, et al. Proc Natl Acad Sci U S A. 2013 Sep 17;110(38):15431-15436. PMC3780881, F6
Pathway figure: A schematic model for differential regulation of two hunger-driven appetitive motivations
